PDIA2: pathway-derived functional interactions
Reactome functional interaction network. Organism: Homo sapiens.

- PDIA2 is functionally linked, without direction, to [same complex, shared input] ESR1.